A compound

[Properties]
- Formula: C9H9NO2
- Exact mass: 163.0633
- Mol weight: 163.17

[Reactions]
- 4-Hydroxy-4-(methylnitrosoamino)-1-(3-pyridinyl)-1-butanone <=> this compound + N-Nitrosomethanamine (R09433)
- Pseudooxynicotine + H2O + 2 Ferricytochrome c <=> this compound + Methylamine + 2 Ferrocytochrome c + 2 H+ (R10103, EC 1.4.2.3)
- this compound + NADP+ + H2O <=> 3-Succinoylpyridine + NADPH + H+ (R10105, EC 1.2.1.83)

[Pathways]
- Nicotinate and nicotinamide metabolism (map00760)
- Metabolism of xenobiotics by cytochrome P450 (map00980)
- Metabolic pathways (map01100)
- Microbial metabolism in diverse environments (map01120)
- Chemical carcinogenesis - DNA adducts (map05204)

[Modules]
- Nicotine degradation, pyrrolidine pathway, nicotine => succinate semialdehyde (M00811)

The compound described above: 4-Oxo-1-(3-pyridyl)-1-butanone
KEGG compound C19567
Also called: gamma-Oxo-3-pyridinebutanal; 4-Oxo-4-(pyridin-3-yl)butanal; 3-Succinoylsemialdehyde-pyridine

[Cross-references]
- CAS: 76014-80-7
- PubChem: 124490239
